Organism: Mus musculus
Source: PhosphoSitePlus regulatory sites

Modified sites with a known effect (5):
- S26 phosphorylation: DIGKGAFsVVRRCVK | domain Pkinase | function: enzymatic activity, inhibited | PMID 36194579
- S182 phosphorylation: AGTPGYLsPEVLRKE | domain Pkinase | function: enzymatic activity, inhibited | PMID 36194579
- T287 phosphorylation: SMMHRQEtVECLKKF | function: phosphorylation; enzymatic activity, induced | process: cell cycle regulation; cell growth, induced; signaling pathway regulation | note: CaMKII/c-Myc/CDK6 pathway; induces phosphorylation of RYR2 further modulating cardiac function | PMID 15944130; 19004831; 33755308; 34088288
- T311 phosphorylation: ILTTMLAtRNFSVGR | function: enzymatic activity, inhibited | PMID 36194579
- S315 phosphorylation: MLATRNFsVGRQTTA | process: cytoskeletal reorganization | note: interferes with its F-actin bundling and suppresses the excess spine formation and elongation in Purkinje cells | PMID 28607044

Protein: Camk2b (calcium/calmodulin-dependent protein kinase II, beta)
Protein type: EC 2.7.11.17; KINASE; Kinase, protein; Protein kinase, CAMK; Protein kinase, Ser/Thr (non-receptor)
UniProt: P28652
